Possible Mus musculus genes, matched automatically to the figure's text: Och, am, Por

Caption: Target molecular of pulmonary fibrosis idiopathic signaling pathway via network analysis.
Paper: In Silico and In Vitro studies of taiwan chingguan yihau (NRICM101) on TNF-α/IL-1β-induced human lung cells. Yih-Dih Cheng, et al. Biomedicine (Taipei). 2022;12(3):56-71. PMC9629402, F6
Pathway figure: In Silico and In Vitro studies of taiwan chingguan yihau (NRICM101) on TNFA/IL-1Beta-induced human lung cells
